ZFAND3 (Homo sapiens): relations recorded in Comparative Toxicogenomics Database
Pathway Commons computed the links between genes from records about chemicals. Many just mean that two genes share a chemical or a treatment in the cited papers.

ZFAND3 has its state changed by ABCB1 [PMID 25728017, 28903495]; ALAD [PMID 16341691, 19515364, 20510440, 28903495, 30025905, 30081045]; ALDH2 [PMID 28212632, 28903495]; BACH1 [PMID 28903495, 36096218]; GCLM [PMID 25728017, 28903495]; GSTT1 [PMID 25728017, 28903495]; HECTD4 [PMID 28212632, 28903495]; MT2A [PMID 22005883, 28903495]; MYL2 [PMID 28212632, 28903495]; SLC11A2 [PMID 25483413, 28903495]; SLC4A7 [PMID 17687451, 28903495]; STIM1 [PMID 24953315, 28903495]; TRPC1 [PMID 24953315, 28903495]; VDR [PMID 19515364, 20692022, 23433214, 28903495].
ZFAND3 is affected by Arsenic [PMID 25304211]; CGP 52608 [PMID 28238834]; FR900359 [PMID 37730182]; N(alpha)-methyl-L-tryptophan [PMID 31054353]; aflatoxin B1 [PMID 27153756]; all-trans-retinoic acid [PMID 33167477]; benzo[a]pyrene [PMID 19770486, 21632981]; bisphenol A [PMID 25181051, 30903817]; caffeine [PMID 35688186]; cisplatin [PMID 27392435]; cobalt dichloride [PMID 19376846]; copper(II) sulfate [PMID 19549813]; cyclosporin A [PMID 20106945, 25562108]; hydrogen peroxide [PMID 18951874]; lead(0) [PMID 28903495]; leflunomide [PMID 24136188, 28988120]; paracetamol [PMID 29067470]; sunitinib [PMID 31533062]; testosterone [PMID 33359661]; theophylline [PMID 18951874]; triphenyltin analog [PMID 31634547]; tunicamycin [PMID 22378314]; urethane [PMID 28818685].
ZFAND3 is in a complex with RORA.